4,5-Dibromo-1H-pyrrole-2-carbonyl-[peptidyl-carrier protein]
KEGG compound C21863

Properties:
* Formula: C5H2Br2NOSR

Reactions:
* 5-Bromo-1H-pyrrole-2-carbonyl-[peptidyl-carrier protein] + FADH2 + Bromide + Oxygen <=> 4,5-Dibromo-1H-pyrrole-2-carbonyl-[peptidyl-carrier protein] + FAD + 2 H2O (R12028, EC 1.14.19.57)
* 4,5-Dibromo-1H-pyrrole-2-carbonyl-[peptidyl-carrier protein] + FADH2 + Bromide + Oxygen <=> 3,4,5-Tribromo-1H-pyrrole-2-carbonyl-[peptidyl-carrier protein] + FAD + 2 H2O (R12029, EC 1.14.19.57)
